RHEA:82819: an alpha-D-Gal-(1->3)-[alpha-L-Fuc-(1->2)]-beta-D-Gal-(1->4)-beta-D-GlcNAc derivative + H2O = an alpha-L-Fuc-(1->2)-beta-D-Gal-(1->3)-beta-D-GlcNAc derivative + D-galactose

Participants:
- an alpha-D-Gal-(1->3)-[alpha-L-Fuc-(1->2)]-beta-D-Gal-(1->4)-beta-D-GlcNAc derivative [α-D-Gal-(1→3)-[α-L-Fuc-(1→2)]-β-D-Gal-(1→4)-β-D-GlcNAc]: CHEBI:232508; formula C26H44NO20R, charge 0; SMILES *O[C@@H]1O[C@H](CO)[C@@H](O[C@@H]2O[C@H](CO)[C@H](O)[C@H](O[C@H]3O[C@H](CO)[C@H](O)[C@H](O)[C@H]3O)[C@H]2O[C@@H]2O[C@@H](C)[C@@H](O)[C@@H](O)[C@@H]2O)[C@H](O)[C@H]1NC(C)=O
- H2O [water]: CHEBI:15377; formula H2O, charge 0; SMILES O
- an alpha-L-Fuc-(1->2)-beta-D-Gal-(1->3)-beta-D-GlcNAc derivative [α-L-fucosyl-(1→2)-β-D-galactosyl-(1→3)-N-acetyl-β-D-glucosaminide]: CHEBI:133509; formula C20H34NO15R, charge 0; SMILES *O[C@@H]1O[C@H](CO)[C@@H](O)[C@H](O[C@@H]2O[C@H](CO)[C@H](O)[C@H](O)[C@H]2O[C@@H]2O[C@@H](C)[C@@H](O)[C@@H](O)[C@@H]2O)[C@H]1NC(C)=O
- D-galactose [D-galactopyranose]: CHEBI:4139; formula C6H12O6, charge 0; SMILES OC[C@H]1OC(O)[C@H](O)[C@@H](O)[C@H]1O
Reaction SMILES (left to right): *O[C@@H]1O[C@H](CO)[C@@H](O[C@@H]2O[C@H](CO)[C@H](O)[C@H](O[C@H]3O[C@H](CO)[C@H](O)[C@H](O)[C@H]3O)[C@H]2O[C@@H]2O[C@@H](C)[C@@H](O)[C@@H](O)[C@@H]2O)[C@H](O)[C@H]1NC(C)=O.[H]O[H]>>*O[C@@H]1O[C@H](CO)[C@@H](O)[C@H](O[C@@H]2O[C@H](CO)[C@H](O)[C@H](O)[C@H]2O[C@@H]2O[C@@H](C)[C@@H](O)[C@@H](O)[C@@H]2O)[C@H]1NC(C)=O.OC[C@H]1OC(O)[C@H](O)[C@@H](O)[C@H]1O
Status: approved, chemically balanced.

Enzymes curated in Swiss-Prot (1 proteins, 1 organisms):
- Akkermansia muciniphila (strain ATCC BAA-835 / DSM 22959 / JCM 33894 / BCRC 81048 / CCUG 64013 / CIP 107961 / Muc): glaB, Alpha-(1,3)-galactosidase B (B2UNU8; physiological direction left-to-right; experimental; PMID:38684911)

Literature: PMID:38684911
